Curated chemical-gene interactions, Comparative Toxicogenomics Database
Organism: Mus musculus

Interactions in context:
- the compound inhibits the reaction [mono-(2-ethylhexyl)phthalate results in increased expression of FGF21 mRNA] (PMID 31009676)

Effects on cell and tissue processes:
- the compound inhibits the reaction [bromopyruvate results in increased cell death], in T-Lymphocytes, Cell Line, Tumor (PMID 28433571)
- the compound inhibits the reaction [Lactic Acid inhibits the reaction [Ouabain results in decreased neural tissue regeneration]], in Sciatic Nerve (PMID 28700113)
- the compound inhibits the reaction [Lactic Acid inhibits the reaction [Ouabain results in decreased neuron projection development]], in Ganglia, Spinal, Neurons, Cells, Cultured (PMID 28700113)

Compound: alpha-cyano-4-hydroxycinnamate (MeSH C007175)
